6'-Dehydro-6'-oxoparomamine (cpd17704) in ModelSEED biochemistry

formula C12H26N3O7, charge 3; SMILES [NH3+][C@H]1[C@@H](O[C@H]2[C@H](O)[C@@H](O)[C@H]([NH3+])C[C@@H]2[NH3+])O[C@H](C=O)[C@@H](O)[C@@H]1O; InChIKey GLTSSBZZNLCFQJ-HKEUSBCWSA-Q

Synonyms: (1R,2R,3S,4R,6S)-4,6-diammonio-2,3-dihydroxycyclohexyl 2-ammonio-2-deoxy-alpha-D-gluco-hexodialdo-1,5-pyranoside; 6'-Dehydroparomamine; 6'-Oxoparomamine; 6'-dehydro-6'-oxoparomamine(3+); 6'-dehydroparomamine; 6'-oxoparomamine

KEGG C17583; MetaCyc CPD-14155; ChEBI 65016

Formed in:
- O2 + H+ + Paromamine => H2O2 + 6'-Dehydro-6'-oxoparomamine (rxn15850, EC 1.1.3.-, 1.1.3.43)
- 2-Oxoglutarate + Neamine <=> L-Glutamate + 6'-Dehydro-6'-oxoparomamine (rxn23419, EC 2.6.1.-, 2.6.1.93)
Consumed in:
- L-Glutamine + 6'-Dehydro-6'-oxoparomamine <=> 2-Oxoglutaramate + Neamine (rxn15851, EC 2.6.1.-)